DIBOA-glucoside biosynthesis (MetaCyc pathway)

19 reactions in ModelSEED biochemistry, ordered through shared intermediates.

1. Indoleglycerol phosphate <=> Glyceraldehyde3-phosphate + indol
  (1S,2R)-1-C-(indol-3-yl)glycerol 3-phosphate D-glyceraldehyde-3-phosphate-lyase, rxn01682; EC 4.1.2.8, 4.2.1.20; dG'0 4.6 +/- 0.0 kcal/mol (openTECR)
2. NADPH + O2 + H+ + indol => H2O + NADP + Indolin-2-one
  indole,NADPH:oxygen oxidoreductase (2-hydroxylating), rxn05113; EC 1.14.13.137
3. NADPH + O2 + H+ + Indolin-2-one => H2O + NADP + Dioxindole
  indolin-2-one,NADPH:oxygen oxidoreductase (3-hydroxylating), rxn05130; EC 1.14.13.138
4. NADPH + O2 + H+ + Dioxindole => H2O + NADP + HBOA
  3-hydroxyindolin-2-one,NADPH:oxygen oxidoreductase (2-hydroxy-2H-1,4-benzoxazin-3(4H)-one-forming), rxn05131; EC 1.14.13.139
5. NADPH + O2 + H+ + HBOA => H2O + NADP + DIBOA
  2-hydroxy-2H-1,4-benzoxazin-3(4H)-one,NADPH:oxygen oxidoreductase (N-hydroxylating), rxn05132; EC 1.14.13.140
6. DIBOA + UDP-GLUCOSE <=> UDP + H+ + (2R)-4-hydroxy-3-oxo-3,4-dihydro-2H-1,4-benzoxazin-2-yl beta-D-glucopyranoside
  2,4-dihydrozy-2H-1,4-benzoxazin-3(4H)-one 2-D-glucosyltransferase, rxn24225; EC 2.4.1.202; dG'0 -2.1 +/- 0.5 kcal/mol (eQuilibrator)
7. UDP-glucose + DIBOA <=> UDP + H+ + (2R)-4-hydroxy-3-oxo-3,4-dihydro-2H-1,4-benzoxazin-2-yl beta-D-glucopyranoside
  2,4-dihydrozy-2H-1,4-benzoxazin-3(4H)-one 2-D-glucosyltransferase, rxn37276; EC 2.4.1.202; dG'0 -1.4 +/- 0.6 kcal/mol (eQuilibrator)
8. O2 + H+ + indol + NADH-P-OR-NOP <=> H2O + Indolin-2-one + NAD-P-OR-NOP
  indole-2-monooxygenase, rxn24186; EC 1.14.13.137
9. O2 + H+ + Indolin-2-one + NADH-P-OR-NOP <=> H2O + Dioxindole + NAD-P-OR-NOP
  indolin-2-one monooxygenase, rxn24188; EC 1.14.13.138
10. O2 + H+ + Dioxindole + NADH-P-OR-NOP <=> H2O + HBOA + NAD-P-OR-NOP
  3-hydroxyindolin-2-one monooxygenase (HBOA-forming), rxn24190; EC 1.14.13.139
11. O2 + H+ + HBOA + NADH-P-OR-NOP <=> H2O + DIBOA + NAD-P-OR-NOP
  2-hydroxy-1,4-benzoxazin-3-one monooxygenase, rxn24192; EC 1.14.13.140
12. NADH + O2 + H+ + indol => H2O + NAD + Indolin-2-one
  indole-2-monooxygenase, rxn37271; EC 1.14.13.137
13. NADH + O2 + H+ + Indolin-2-one => H2O + NAD + Dioxindole
  indolin-2-one monooxygenase, rxn37272; EC 1.14.13.138
14. NADH + O2 + H+ + Dioxindole => H2O + NAD + HBOA
  3-hydroxyindolin-2-one monooxygenase (HBOA-forming), rxn37273; EC 1.14.13.139
15. NADH + O2 + H+ + HBOA => H2O + NAD + DIBOA
  2-hydroxy-1,4-benzoxazin-3-one monooxygenase, rxn37274; EC 1.14.13.140
16. O2 + Indolin-2-one + Reduced flavin <=> H2O + H+ + Dioxindole + Flavin
  unnamed reaction, rxn41995; EC 1.14.14.157
17. O2 + Dioxindole + Reduced flavin <=> H2O + H+ + HBOA + Flavin
  unnamed reaction, rxn45293; EC 1.14.14.109
18. O2 + HBOA + Reduced flavin <=> H2O + H+ + DIBOA + Flavin
  unnamed reaction, rxn42737; EC 1.14.14.110
19. O2 + indol + Reduced flavin <=> H2O + H+ + Indolin-2-one + Flavin
  unnamed reaction, rxn43876; EC 1.14.14.153

Classes: Secondary Metabolite Biosynthesis

Contained in: superpathway of benzoxazinoid glucosides biosynthesis